Candidate Homo sapiens genes, from OCR of the figure and alias matching: ALAD, HMBS, UROS, UROD, CPOX, PPOX, FECH, PRX, POR

Caption: Scheme of the plant tetrapyrrole biosynthetic pathway. The coloring highlights the redox regulation and targets of redox regulation in green and the involved enzymes in blue. Further post-translational regulations are indicated in gray, including the proteins involved. Solid lines refer to verified interactions and dotted lines to potential targets of thiol-based regulation. Further details and the abbreviations of the enzymes are given in the text.
Paper: Thiol-based redox control of enzymes involved in the tetrapyrrole biosynthesis pathway in plants. Andreas S. Richter, et al. Front Plant Sci. 2013;4:371. PMC3778395, F1
Pathway figure: Plant tetrapyrrole biosynthetic pathway
